Pathway: CMP-3-deoxy-D-manno-octulosonate biosynthesis
Organism: Thermodesulfovibrio yellowstonii (strain ATCC 51303 / DSM 11347 / YP87)

Class: Nucleotide-sugar biosynthesis

Sub-pathway: CMP-3-deoxy-D-manno-octulosonate from 3-deoxy-D-manno-octulosonate and CTP
Step 1 of 1: 3-deoxy-manno-octulosonate cytidylyltransferase, gene kdsB (THEYE_A0011), UniProt B5YGT5, EC 2.7.7.38
  3-deoxy-alpha-D-manno-oct-2-ulosonate + CTP = CMP-3-deoxy-beta-D-manno-octulosonate + diphosphate [RHEA:23448]
  Location: Cytoplasm
  Evidence for the pathway: by sequence model
